Pathway figure: Genes frequently mutated in colorectal cancer and their relationships with miRNAs
Paper: MicroRNAs in the etiology of colorectal cancer: pathways and clinical implications. Ashlee M. Strubberg, et al. Dis Model Mech. 2017 Mar 1;10(3):197-214. PMC5374322, F2
Automatic matches of the figure's words to Homo sapiens gene names (unchecked): PTEN, TGFBR2, SMAD4, CTNNB1, PDCD4, MYC, TP53, LIN28B, KRAS

Caption: Genes frequently mutated in colorectal cancer and their relationships with miRNAs. Genes frequently mutated in CRC (highlighted in orange) regulate and are regulated by miRNAs. Oncogenic miRNAs are depicted in blue, tumor-suppressive miRNAs in red, and miRNAs with reported pleiotropic effects in purple. Direct relationships are shown with solid lines, while indirect relationships are illustrated with dotted lines. The Wnt pathway is augmented by miR-135b, miR-21 and miR-155, and inhibited by miR-34a, miR-29b/c. Downstream of Wnt, MYC transcriptionally activates the miR-17-92 locus, but represses expression of miR-15, miR-26 and miR-30. KRAS augments expression of miR-31. MYC and KRAS promote cell cycle progression (CC, circular arrows). In the PI3K pathway, which is negatively regulated by PTEN, miR-135b is augmented by PI3K inhibition of FoxO transcription factors (FOXO1 and FOXO3A), which represses cell cycle progression. MiR-221, miR-21 and miR-17/106 enhance activation of PI3K signaling by repressing negative regulators of this pathway. MiRNAs also modulate inflammatory pathways mediated by the transcription factors NFΚB and STAT3 by directly inhibiting IL-6 (via Let-7 miRNAs, which are inhibited by LIN28B) or the IL-6 receptor (via miR-34 and miR-125b). MiR-221/222 and miR-29b/c can also augment this pathway via indirect stimulatory effects on IL-6, NFΚB, and STAT3. The TGF-β pathway, which is important for repressing cellular proliferation and cell cycle progression is also antagonized by several miRNAs, including miR-17/106, miR-135b, and miR-20a through effects on TGFBR2 and SMAD4. The miRNA miR-93 can stimulate the TGF-β pathway by repressing the inhibitory SMAD7, although the effect of miR-93 is inhibitory of Wnt signaling through inhibition of SMAD7, which can augment nuclear accumulation of β-catenin. Lastly, several miRNAs have effects on EMT in CRC tumorigenesis, with miR-15/16 and miR-34 (which are transcriptionally activated by TP53) inhibiting this process, while miR-21 enhances EMT. References for the effects of these miRNAs can be found in or in the main text. Official human gene symbols and full names: APC, adenomatous polyposis coli or WNT signaling pathway regulator; CTNNB1, β-catenin; MYC, v-myc avian myelocytomatosis viral oncogene homolog; KRAS, Kirsten rat sarcoma viral oncogene homolog or proto-oncogene and GTPase; PI3K, phosphatidylinositol-4,5-bisphosphate 3-kinase (PIK3CA, PIK3CB, PIK3CD, PIK3CG); PTEN, phosphatase and tensin homolog; FoxO, forkhead box O1 and O3a (FOXO1 and FOXO3A); PDCD4, programmed cell death 4 (neoplastic transformation inhibitor); LIN28B, lineage-28 homolog B; NFΚB, nuclear factor kappa B (NFKB1, NFKB2, REL, RELA, RELB); IL6, interleukin 6; IL6R, interleukin 6 receptor; STAT3, signal transducer and activator of transcription 3; TGFBR2, transforming growth factor beta receptor 2; SMAD4, mothers against decapentaplegic homolog family member 4; SMAD7, mothers against decapentaplegic homolog family member 7; TP53, tumor protein p53.
